FAM118A: innate immunity interactions
Curated in InnateDB. Organism: Homo sapiens.

- ATOX1 interacts with FAM118A (physical association). two hybrid, PMID 25416956